Reaction: 1,2-Diacyl-sn-glycerol(16:1(9Z)/20:4(5Z,8Z,11Z,14Z)) (MNXM1091528) + Phosphatidylethanolamine(18:1(9Z)/16:1(9Z)) (MNXM1093877) = Triacylglycerol (16:1(9Z)/20:4(5Z,8Z,11Z,14Z)/16:1(9Z)) (MNXM1094200) + 1-Oleoylglycerophosphoethanolamine (Delta 9) (MNXM9584)
Not balanced or not checked.
Compounds:
- 1,2-Diacyl-sn-glycerol(16:1(9Z)/20:4(5Z,8Z,11Z,14Z)) (MNXM1091528; biggM:12dgr1619Z204n6)
- Phosphatidylethanolamine(18:1(9Z)/16:1(9Z)) (MNXM1093877; biggM:pe1819Z1619Z)
- Triacylglycerol (16:1(9Z)/20:4(5Z,8Z,11Z,14Z)/16:1(9Z)) (MNXM1094200; biggM:tag1619Z204n61619Z)
- 1-Oleoylglycerophosphoethanolamine (Delta 9) (MNXM9584; biggM:peole_hs), C23H46NO7P, charge 0, SMILES CCCCCCCC/C=C/CCCCCCCC(=O)OCC(O)COP(=O)(O)OCCN

The same reaction in each source database:
- BiGG: 1-Acyl-sn-glycero-3-phosphoethanolamine (n-C18:1) + Triacylglycerol (16:1(9Z)/20:4(5Z,8Z,11Z,14Z)/16:1(9Z)) = 1,2-Diacyl-sn-glycerol(16:1(9Z)/20:4(5Z,8Z,11Z,14Z)) + Phosphatidylethanolamine(18:1(9Z)/16:1(9Z))

Names: Phospholipid: diacylglycerol acyltransferase (16:1(9Z)/20:4(5Z,8Z,11Z,14Z)/16:1(9Z))

Source identifiers: BiGG PLDAGAT_HDE_ARA_HDE_PE_13_c
MetaNetX MNXR161207
